# C5a-C6a:S2a+*-*+O6a:C1y+O5a-C1y+O6a
KEGG reaction class RC01438 (atom-type changes at the reaction centre, the different atoms and the matched atoms)

[Substrate-product pairs]
L-Proline / L-Prolyl-[pcp]
Cyclohexane-1-carboxylate / Cyclohexane-1-carbonyl-CoA
Pseudoecgonine / Pseudoecgonyl-CoA
Cyclopropanecarboxylate / Cyclopropanecarboxyl-CoA
L-Firefly luciferin / L-Firefly luciferyl-CoA

[Reactions]
L-Proline + Peptidyl-carrier protein + ATP <=> L-Prolyl-[pcp] + AMP + Diphosphate (R06746)
Cyclohexane-1-carboxylate + CoA + ATP <=> Cyclohexane-1-carbonyl-CoA + AMP + Diphosphate (R05620)
Pseudoecgonine + ATP + CoA <=> Pseudoecgonyl-CoA + AMP (R06731)
Succinyl-CoA + Cyclohexane-1-carboxylate <=> Succinate + Cyclohexane-1-carbonyl-CoA (R13299)
Cyclopropanecarboxylate + CoA + ATP <=> Cyclopropanecarboxyl-CoA + ADP + Orthophosphate (R07828)
ATP + L-Firefly luciferin + CoA <=> AMP + Diphosphate + L-Firefly luciferyl-CoA (R11926)

[Pathways]
Prodigiosin biosynthesis (rn00333)
Benzoate degradation (rn00362)
Novobiocin biosynthesis (rn00401)
Aminobenzoate degradation (rn00627)
Tropane, piperidine and pyridine alkaloid biosynthesis (rn00960)
Metabolic pathways (rn01100)
Biosynthesis of secondary metabolites (rn01110)
Microbial metabolism in diverse environments (rn01120)

[Orthologs]
cyclohexanecarboxylate-CoA ligase [EC:6.2.1.-] (K04116)
L-proline---[L-prolyl-carrier protein] ligase [EC:6.2.1.53] (K12719)
peptidyl carrier protein (K12720)
L-proline---[L-prolyl-carrier protein] ligase [EC:6.2.1.53] (K21780)
peptidyl carrier protein (K21781)
succinyl-CoA:cyclohexane-1-carboxylate CoA transferase [EC:2.3.1.315] (K27540)
